Crlf2: innate immunity interactions
Curated in InnateDB. Organism: Mus musculus.

Complex of 3 interactors (physical association). cross-linking study, pre-B-lymphocyte cell line, PMID 10974032
Complex of 3 interactors (physical association). protein cross-linking with a bifunctional reagent, pre-B cell, pre-B-lymphocyte cell line, PMID 10974032; protein cross-linking with a bifunctional reagent, epithelial cell, embryonic kidney cell line, PMID 10881176; anti tag coimmunoprecipitation, epithelial cell, embryonic kidney cell line, PMID 10881176
Gfi1 interacts with Crlf2 (physical association; Crlf2 dna). chromatin immunoprecipitation assay, natural helper lymphocyte, PMID 24141388
Jak2 interacts with Crlf2 (physical association). anti tag coimmunoprecipitation, pro-B cell, peripheral blood, PMID 10872831; affinity chromatography technology, PMID 10872831; anti bait coimmunoprecipitation, PMID 20974963